Regulon: CcpA regulon
Species: Clostridium hiranonis DSM 13275
Database: RegPrecise 3
Biological process: Carbon catabolism; Carbohydrate metabolism
Effector: HPr, phosphocarrier protein
Regulator family: LacI
Regulator locus tag: CLOHIR_01937
Regulog: CcpA - Clostridia-2
Regulator type: Transcription factor
Regulation mode: repressor (activator)
Size: 22 genes in 13 operons
Method: comparative genomics reconstruction; positions are relative to the first gene's start codon

Regulated operons:
Operon CD2693
  Site: AAGAAAAAAATTGGCT at 18 (score 4)
  CD2693 (CLOHIR_01036): putative sodium:dicarboxylate symporter
Operon cggR
  Site: GATATATCGTTTTCTT at -163 (score 4.4)
  cggR (CLOHIR_00836): Central glycolytic genes regulator
Operon trxB3
  Site: CGGAAAACATTTACAA at -97 (score 4.3)
  trxB3 (CLOHIR_00162): Thioredoxin reductase (EC 1.8.1.9)
Operon grdX
  Sites: AAAAGAAAGTTTTCCT at 47 (score 4.2); TAGAAAATATATTCAT at 116 (score 4.3)
  grdX (CLOHIR_00161): GrdX protein
Operon CD2791
  Site: GAGAATAAGTTATCAA at -141 (score 4.3)
  CD2791 (CLOHIR_00956): cell surface protein (putative S-layer protein precursor)
Operon pgi
  Sites: GAAAAAACGATTTCTT at -159 (score 4.9); AGAAAAATATTATGAT at -11 (score 4.1)
  pgi (CLOHIR_01209): Glucose-6-phosphate isomerase (EC 5.3.1.9)
Operon fba
  Site: AAGAAAATGTTTGCAA at -112 (score 4.8)
  fba (CLOHIR_01724): Fructose-bisphosphate aldolase class II (EC 4.1.2.13)
Operon sigF
  Site: AATAAAAAGTTATTCT at -218 (score 4)
  sigF (CLOHIR_00712): RNA polymerase sporulation specific sigma factor SigF
Operon CD3664
  Site: AAATAAACATTTTCAT at -31 (score 4.3)
  CD3664 (CLOHIR_02123): Aspartate aminotransferase (AspB-4) (EC 2.6.1.1)
Operon gatA-gatB-gatC-gatD2
  Site: AAAAAAACATTTTCCT at -153 (score 4.7)
  gatA (CLOHIR_00174): PTS system, galactitol-specific IIA component (EC 2.7.1.69)
  gatB (CLOHIR_00175): PTS system, galactitol-specific IIB component (EC 2.7.1.69)
  gatC (CLOHIR_00176): PTS system, galactitol-specific IIC component (EC 2.7.1.69)
  gatD2 (CLOHIR_00177): Galactitol-1-phosphate 5-dehydrogenase (EC 1.1.1.251)
Operon nanA-nanP
  Site: AGGAAAACGTTAATTA at -77 (score 4.3)
  nanA (CLOHIR_00196): N-acetylneuraminate lyase (EC 4.1.3.3)
  nanP (CLOHIR_00197): Predicted sialic acid transporter
Operon aspB
  Site: AGGAAAACGATTTCGT at 232 (score 4.9)
  aspB (CLOHIR_01291): Pyridine nucleotide-disulphide oxidoreductase family protein
Operon rnfC-rnfD-rnfG-rnfE-rnfA-rnfB
  Site: TAGAAACATATATCTT at -190 (score 3.6)
  rnfC (CLOHIR_01952): Electron transport complex protein RnfC
  rnfD (CLOHIR_01953): Electron transport complex protein RnfD
  rnfG (CLOHIR_01954): Electron transport complex protein RnfG
  rnfE (CLOHIR_01955): Electron transport complex protein RnfE
  rnfA (CLOHIR_01956): Electron transport complex protein RnfA
  rnfB (CLOHIR_01957): Electron transport complex protein RnfB
